Organism: Homo sapiens

Regulation collected from pathway and interaction resources:
NYX (Nyctalopin) activates [this gene product] [TRIP; PMID 21734298]
MITF (Microphthalmia-associated transcription factor) induces transcription of [this gene product] [ExTRI, PAZAR, SIGNOR, TFactS, TRRUST, DoRothEA confidence A; PMID 14744763, 15507434, 15577322, 19067971, 1999537, 20482673]
AR (Androgen receptor) regulates transcription of [this gene product] [HTRIdb; PMID 20610535]
TP73 (Tumor protein p73) regulates transcription of [this gene product] [HTRIdb; PMID 21245298]
105074 acts on [this gene product] [Guide2Pharma; PMID 21278253]

Intercellular roles and location: intracellular, ion channel, plasma membrane, receptor, transmembrane, transporter

Target: TRPM1
Identifier: Q7Z4N2
Protein name: Transient receptor potential cation channel subfamily M member 1